indoleacetylglucose---inositol O-acyltransferase
EC 2.3.1.72
Class: Transferases > Acyltransferases > Transferring groups other than aminoacyl groups
Systematic name: 1-O-(indol-3-yl)acetyl-beta-D-glucose:myo-inositol (indol-3-yl)acetyltransferase
Also called: indole-3-acetyl-beta-1-D-glucoside:myo-inositol indoleacetyltransferase; 1-O-(indol-3-ylacetyl)-beta-D-glucose:myo-inositol indole-3-ylacetyltransferase

Reaction
- 1-O-(indol-3-yl)acetyl-beta-D-glucose + myo-inositol = D-glucose + O-(indol-3-yl)acetyl-myo-inositol

Reactions in KEGG
- Indole-3-acetyl-beta-1-D-glucoside + myo-Inositol <=> D-Glucose + Indole-3-acetyl-myo-inositol (R04333)

Substrates
- 1-O-(indol-3-yl)acetyl-beta-D-glucose; myo-inositol

Products
- D-glucose; O-(indol-3-yl)acetyl-myo-inositol

Comment
- The position of acylation is indeterminate because of the ease of acyl transfer between hydroxy groups.

History
- EC 2.3.1.72 created 1984, modified 2003

References
- Michalczuk L and Bandurski RS. Enzymic synthesis of 1-O-indol-3-ylacetyl-beta-D-glucose and indol-3-ylacetyl-myo-inositol. Biochem J 207:273-81 (1982) PMID:6218801
- Michalczuk L and Bandurski RS. UDP-glucose: indoleacetic acid glucosyl transferase and indoleacetyl-glucose: myo-inositol indoleacetyl transferase. Biochem Biophys Res Commun 93:588-92 (1980) PMID:6446303
